Dithionite
Mus musculus, Comparative Toxicogenomics Database, MeSH D004227

Interactions in context:
- [[Dithionite results in increased reduction of Paraquat] which co-treated with SLC6A3 protein] results in increased expression of DNM1L protein (PMID 35511227)
- [Dithionite results in increased reduction of Paraquat] which results in increased expression of DNM1L protein (PMID 35511227)

Effects on cell and tissue processes:
- Benserazide analog affects the reaction [DNM1L protein affects the reaction [pseudoisocyanine inhibits the reaction [[[Dithionite results in increased reduction of Paraquat] which results in increased cellular response to paraquat] which results in increased uptake of Paraquat]]], in Astrocytes, Cell Line, Tumor (PMID 35511227)
- [Dithionite results in increased reduction of Paraquat] which results in increased cellular response to paraquat, in Astrocytes, Cell Line, Tumor (PMID 35511227)
- [[Dithionite results in increased reduction of Paraquat] which results in increased cellular response to paraquat] which results in increased uptake of Paraquat, in Astrocytes, Cell Line, Tumor (PMID 35511227)
- DNM1L protein affects the reaction [pseudoisocyanine inhibits the reaction [[[Dithionite results in increased reduction of Paraquat] which results in increased cellular response to paraquat] which results in increased uptake of Paraquat]], in Astrocytes, Cell Line, Tumor (PMID 35511227)
- pseudoisocyanine inhibits the reaction [[[Dithionite results in increased reduction of Paraquat] which results in increased cellular response to paraquat] which results in increased uptake of Paraquat], in Astrocytes, Cell Line, Tumor (PMID 35511227)
